# soxS

Organism: Escherichia coli K-12 MG1655
Source: RegulonDB 14.5
Location: 4277060-4277383, reverse strand
Promoter sequences: the transcription start is the capital letter

Genes in order:
1. soxS (b4062): DNA-binding transcriptional dual regulator SoxS

Transcription units:
- soxS, from promoter soxSp (sigma70), start -40 from soxS, sequence taatttcttttccataaatcgctttacctcaagttaacttgaggaattatactccccaacAgatgaattaacgaactgaac; activated by SoxR; repressed by FNR, [2Fe-2S] cluster, AcrR, SoxS, MgrR. Strong evidence, PMID 18710431, 1708380, 8226698, 32561799, 21272324, 23274360, 17426813, 22753060, 12889026.
